Complex: HSP90AB1-NOS3 complex
Species: Homo sapiens
Database: CORUM
Description: VEGF stimulation promotes the dissociation of eNOS (NOS3) and caveolin and the association of eNOS with HSP90. Since the authors did not specify HSP90, we used HSP90AB1.
Synonyms: NOS3-HSP90 complex, VEGF induced
Functions: angiogenesis; regulation of nitrogen utilization; nitric oxide biosynthetic process; cell surface receptor protein tyrosine kinase signaling pathway; nitric oxide mediated signal transduction; cellular response to vascular endothelial growth factor stimulus
Cell line: HUVECs
Purification: anti bait coimmunoprecipitation
Reference: PMID 11425855

Subunits (2):
- NOS3 (nitric oxide synthase 3): Nitric oxide synthase 3
- HSP90AB1 (heat shock protein 90 alpha family class B member 1): Heat shock protein HSP 90-beta
